Negative regulation of NOTCH4 signaling

Organism: Homo sapiens
Source: Reactome R-HSA-9604323; GO: negative regulation of Notch signaling pathway (GO:0045746)

NOTCH4 signaling can be negatively regulated at the level of nuclear translocation of the NOTCH4 intracellular domain fragment (NICD4). AKT-mediated phosphorylation of NICD4 promotes binding of NICD4 with 14-3-3-zeta (YWHAZ), leading to retention of NICD4 in the cytosol (Ramakrishnan et al. 2015).
The E3 ubiquitin ligase FBXW7, a component of the SCF ubiquitin ligase complex, binds to and ubiquitinates phosphorylated NICD4, targeting it for proteasome-mediated degradation (Wu et al. 2001). The level of NICD4 is significantly increased in Fbxw7 knockout mouse embryos, which die in utero and have impaired development of the vascular system (Tsunematsu et al. 2004).
Binding of NOTCH4 to ELOC (elongin C) is involved in proteasome-mediated degradation of NOTCH4, but the exact mechanism has not been elucidated (Cummins et al. 2011). MDM2, a TP53-induced ubiquitin ligase, was reported to ubiquitinate NICD4 and target it for degradation in response to TP53 activation (Sun et al. 2011).
NOTCH4 signaling is inhibited by binding of NICD4 to the transforming acidic coiled-coil protein-3, but he mechanism is not known (Bargo et al. 2010).
References, PMID: 25740432, 21402876, 22001063, 20804727, 11585921, 14672936

Part of: Signaling by NOTCH4

Steps, following the curated links (steps without a link are placed after those that make their inputs):

Step 1. Unknown kinase phosphorylates NICD4
Reaction: NOTCH4(1467-2003) → p-NOTCH4(1467-2003)
Compartment: nucleoplasm
Enzyme or catalyst: Unknown protein kinase, protein kinase activity
Unknown protein kinase phosphorylates the C-terminus of NICD4 (NOTCH4 intracellular domain fragment) (Wu et al. 2001).
Where:
  p-NOTCH4(1467-2003): with phosphorylated residue
References, PMID: 11585921
Follows, from another pathway: NICD4 traffics to the nucleus (in NOTCH4 Activation and Transmission of Signal to the Nucleus)
Followed by: step 2

Step 2. FBXW7 promotes ubiquitination of p-NICD4
Reaction: p-NOTCH4(1467-2003) + 3 Ubiquitin → PolyUb-p-NOTCH4(1467-2003)
Compartment: nucleoplasm
Enzyme or catalyst: FBXW7:SKP1:CUL1:RBX1, ubiquitin protein ligase activity (EC 2.3.2.-)
The E3 ubiquitin ligase FBXW7, a component of the SCF ubiquitin ligase complex, binds to and ubiquitinates phosphorylated NICD4 (NOTCH4 intracellular domain fragment), targeting it for proteasome-mediated degradation (Wu et al. 2001). The level of NICD4 is significantly increased in Fbxw7 knockout mouse embryos, which die in utero and have impaired development of the vascular system (Tsunematsu et al. 2004). Notch4 level also increases when Fbxw7 is downregulated by RNA in mouse embryonic fibroblasts (Mao et al. 2004).
Where:
  Ubiquitin = any of RPS27A(1-76), UBA52(1-76), UBB(1-76), UBB(77-152), UBB(153-228), UBC(1-76), UBC(77-152), UBC(153-228), UBC(229-304), UBC(305-380), UBC(381-456), UBC(457-532), UBC(533-608), UBC(609-684)
  PolyUb-p-NOTCH4(1467-2003): with phosphorylated residue, ubiquitinylated lysine
  FBXW7:SKP1:CUL1:RBX1 = complex of FBXW7alpha/gamma, Skp1, CUL1, RBX1
  FBXW7alpha/gamma = any of FBXW7, FBXW7-4
References, PMID: 15592418, 11585921, 14672936
Followed by: step 3

Step 3. Proteasome degrades ubiquitinated NICD4
Reaction: PolyUb-p-NOTCH4(1467-2003) → 3 Ubiquitin
Compartment: nucleoplasm
Enzyme or catalyst: 26S proteasome, endopeptidase activity
FBXW7-mediated ubiquitination targets NICD4 (NOTCH4 intracellular domain fragment) for proteasome-mediated degradation (Wu et al. 2001).
Where:
  26S proteasome = complex of 20S CP, 19S regulatory particle
  20S CP = complex of 2 20S CP outer ring, 2 20S CP inner ring
  20S CP outer ring = complex of PSMA4, PSMA2, PSMA6, PSMA7, PSMA1, PSMA3, PSMA5
  20S CP inner ring = complex of PSMB6, PSMB2, PSMB5, PSMB3, PSMB1, PSMB7, PSMB4
  19S regulatory particle = complex of 19S RP base, 19S RP lid
  19S RP base = complex of PSMC2:PSMC1:PSMD2, PSMD1, RPT3:RPT6, RPT5:RPT4, ADRM1
  PSMC2:PSMC1:PSMD2 = complex of PSMD2, RPT1:RPT2
  RPT1:RPT2 = complex of PSMC1, PSMC2
  RPT3:RPT6 = complex of PSMC5, PSMC4
  RPT5:RPT4 = complex of PSMC6, PSMC3
  19S RP lid = complex of PSMD8, LP2
  LP2 = complex of 19S RP LP3, 19S RP Lid Module 1
  19S RP LP3 = complex of SEM1, PSMD3, PSMD6
  19S RP Lid Module 1 = complex of RPN8:RPN5:RPN9:RPN11, PSMD11
  RPN8:RPN5:RPN9:RPN11 = complex of PSMD7, PSMD13, PSMD12, PSMD14
References, PMID: 11585921

Step 4. AKT1 phosphorylates NOTCH4
Reaction: NOTCH4(1467-2003) + 4 ATP → 4 ADP + p-4S-NOTCH4(1467-2003)
Compartment: cytosol
Enzyme or catalyst: p-T308,S473-AKT1, protein serine/threonine kinase activity (EC 2.7.11.-)
Recombinant human AKT1 phosphorylates recombinant human NICD4 on four AKT-target sites conserved in primates: S1495, S1847, S1865 and S1917 (Ramakrishnan et al. 2015).
Where:
  p-4S-NOTCH4(1467-2003): with O-phospho-L-serine at 1495, O-phospho-L-serine at 1847, O-phospho-L-serine at 1865, O-phospho-L-serine at 1917
  p-T308,S473-AKT1: with O-phospho-L-threonine at 308, O-phospho-L-serine at 473
References, PMID: 25740432
Follows, from another pathway: PDPK1 phosphorylates AKT at T308 (in SARS-CoV-2 targets host intracellular signalling and regulatory pathways); Gamma-secretase cleaves NOTCH4 (in NOTCH4 Activation and Transmission of Signal to the Nucleus)
Followed by: step 5

Step 5. p-4S-NICD4 binds YWHAZ
Reaction: YWHAZ dimer + p-4S-NOTCH4(1467-2003) → p-4S-NICD4:YWHAZ dimer
Compartment: cytosol
AKT1-mediated phosphorylation of NOTCH4 intracellular domain fragment NICD4 leads to binding of NICD4 to 14-3-3-zeta (YWHAZ). Binding to YWHAZ sequesters NICD4 to the cytosol, preventing its trafficking to the nucleus, and thus negatively regulates NOTCH4 signaling (Ramakrishnan et al. 2015).
Where:
  YWHAZ dimer = complex of 2 YWHAZ
  p-4S-NICD4:YWHAZ dimer = complex of YWHAZ dimer, p-4S-NOTCH4(1467-2003)
References, PMID: 25740432

Step 6. NICD4 binds to TACC3
Reaction: TACC3 + NOTCH4(1467-2003) → NICD4:TACC3
Compartment: cytosol
Based on studies in mice, the intracellular domain of NOTCH4, NICD4, binds to transforming acidic coiled-coil protein-3 (TACC3). TACC3 is implicated as a negative regulator of NOTCH4 signaling and may compete with NICD4 binding to RBPJ (Bargo et al. 2010).
Where:
  NICD4:TACC3 = complex of TACC3, NOTCH4(1467-2003)
References, PMID: 20804727

Members (44): ADRM1, AKT1, CUL1, FBXW7, NOTCH4, PSMA1, PSMA2, PSMA3, PSMA4, PSMA5, PSMA6, PSMA7, PSMB1, PSMB2, PSMB3, PSMB4, PSMB5, PSMB6, PSMB7, PSMC1, PSMC2, PSMC3, PSMC4, PSMC5, PSMC6, PSMD1, PSMD11, PSMD12, PSMD13, PSMD14, PSMD2, PSMD3, PSMD6, PSMD7, PSMD8, RBX1, RPS27A, SEM1, SKP1, TACC3, UBA52, UBB, UBC, YWHAZ